MNXR179915: R_Nitrogenous_compound_synthesis_c

Reaction: 61 Nucleic_acids + 6799 Protein + 781 Amino acid = 1000 nitrogen molecular entity
Not balanced or not checked.
Compounds:
- Nucleic_acids (MNXM588200; seedM:cpd29873)
- Protein (MNXM733324; seedM:cpd11463)
- Amino acid (MNXM735848; seedM:cpd11612), C2H4NO2*, charge 0, SMILES [*]C([NH3+])C(=O)[O-]
- nitrogen molecular entity (MNXM64746; chebi:51143)

The same reaction in each source database:
- ModelSEED rxn31598 (R_Nitrogenous_compound_synthesis_c): 6.799 Protein + 0.781 Amino acid + 0.061 Nucleic_acids = Nitrogenous compounds
